glycine cleavage

Source: MetaCyc pathway diagram

Processes:
1. H+ + a [glycine-cleavage complex H protein] N6-lipoyl-L-lysine + gly => a [glycine-cleavage complex H protein] N6-aminomethyldihydrolipoyl-L-lysine + CO2
   catalysed by: GcvP; glycine dehydrogenase (decarboxylating); glycine decarboxylase (needs or is activated by (R)-lipoate [mitochondrion], PLP [mitochondrion]) (inhibited by methylamine [mitochondrion])
2. a [glycine-cleavage complex H protein] N6-aminomethyldihydrolipoyl-L-lysine + a tetrahydrofolate => a 5,10-methylenetetrahydrofolate + a [glycine-cleavage complex H protein] N6-dihydrolipoyl-L-lysine + ammonium
   catalysed by: aminomethyltransferase [mitochondrion]; GcvT; aminomethyltransferase [cytoplasm]
3. NAD+ + a [glycine-cleavage complex H protein] N6-dihydrolipoyl-L-lysine => NADH + a [glycine-cleavage complex H protein] N6-lipoyl-L-lysine + H+
   catalysed by: Lpd; PdhD; Synpcc7942_1198; dihydrolipoyl dehydrogenase; lipoamide dehydrogenase [mitochondrion]

Identifier: GLYCLEAV-PWY
